Snrpb2 (MGI:MGI:104805)
GO-CAM causal activity model. Organism: Mus musculus.

Annotated activities:
- Snrpb2 has protein binding; input N4bp2l2 [physical interaction: PMID 18360097]